Regulon: NrdR regulon
Species: Vibrio shilonii AK1
Database: RegPrecise 3
Biological process: Deoxyribonucleotide biosynthesis
Effector: Deoxyribonucleotides
Regulator family: NrdR
Regulator locus tag: VSAK1_02589
Regulog: NrdR - Vibrionales
Regulator type: Transcription factor
Regulation mode: repressor
Size: 5 genes in 2 operons
Method: comparative genomics reconstruction; positions are relative to the first gene's start codon

Regulated operons:
- nrdD-nrdG. Sites: CCACAATATATTGTGT at -91 (score 5.6); CAACCCTATATAGTGT at -60 (score 5). Genes: nrdD (VSAK1_14882): Ribonucleotide reductase of class III (anaerobic), large subunit (EC 1.17.4.2); nrdG (VSAK1_14877): Ribonucleotide reductase of class III (anaerobic), activating protein (EC 1.97.1.4).
- nrdA-nrdB-yfaE. Sites: TAGCACTATCTTGTAA at -156 (score 3.8); CCCCTATATCTTGTGT at -124 (score 5.5). Genes: nrdA (VSAK1_01227): Ribonucleotide reductase of class Ia (aerobic), alpha subunit (EC 1.17.4.1); nrdB (VSAK1_01222): Ribonucleotide reductase of class Ia (aerobic), beta subunit (EC 1.17.4.1); yfaE (VSAK1_01217): Ferredoxin.
